MNXR168854: reaction in the MetaNetX namespace

Reaction: (2E)-octenoyl-CoA (MNXM1106007) + H2O (WATER) = 3-hydroxyoctanoyl-CoA (MNXM162800)
Mass and charge balanced.

The same reaction in each source database:
- Rhea 46348: (2E)-octenoyl-CoA + H2O = 3-hydroxyoctanoyl-CoA
